Activation of inflammation pathway leads to Pulmonary inflammation
Key event relationship 2673, AOP-Wiki
Upstream event: Activation of inflammation pathway
Downstream event: Pulmonary inflammation

Part of:
- Adverse outcome pathway of PM-induced respiratory toxicity (AOP 452)